Organism: Homo sapiens
Source: PhosphoSitePlus kinase-substrate dataset
Notation: residue and position, then seven residues on each side, with modifiable residues in lower case

Substrates (1):
- BANF1 (barrier to autointegration nuclear assembly factor 1): S4 ____MttsQkHRDFV in BAF (in vivo and in vitro)

Kinase: VRK3 (VRK serine/threonine kinase 3)
